MNXR160570: Phosphatidylglycerol phosphate phosphatase (16:1(9Z)/16:0) chloroplast

Reaction: Phosphatidylglycerol(16:1(9Z)/16:0) + phosphate = Phosphatidylglycerophosphate(16:1(9Z)/16:0) + H2O
Not balanced or not checked.
Compounds:
- Phosphatidylglycerol(16:1(9Z)/16:0) (MNXM1093940; biggM:pg1619Z160)
- phosphate (MNXM9; chebi:43474), HO4P, charge -2, SMILES [H]OP(=O)([O-])[O-]
- Phosphatidylglycerophosphate(16:1(9Z)/16:0) (MNXM1093953; biggM:pgp1619Z160)
- H2O (WATER; mnx:WATER), H2O, charge 0, SMILES [H]O[H]

The same reaction in each source database:
- BiGG PGPP_HDE_PALM_h (Phosphatidylglycerol phosphate phosphatase (16:1(9Z)/16:0) chloroplast): Phosphate + Phosphatidylglycerol(16:1(9Z)/16:0) = H2O H2O + Phosphatidylglycerophosphate(16:1(9Z)/16:0)
